MNXR175011: xenobiotic-transporting ATPase

Reaction: ceftriaxone (MNXM1107846) [side 1] + H(+) (MNXM1) [side 2] + ADP (MNXM40333) [side 2] + phosphate (MNXM9) [side 2] = ceftriaxone (MNXM1107846) [side 2] + ATP (MNXM3) [side 2] + H2O (WATER) [side 2]
Mass and charge balanced. Transport between compartments.
Compounds:
- ceftriaxone (MNXM1107846; chebi:29007), C18H18N8O7S3, charge 0, SMILES CO/N=C(\C(=O)N[C@@H]1C(=O)N2C(C(=O)O)=C(CSC3=NC(=O)C(=O)NN3C)CS[C@H]12)C1=CSC(N)=N1
- H(+) (MNXM1; mnx:PROTON), H, charge 1, SMILES [H+]
- ADP (MNXM40333; chebi:456216), C10H12N5O10P2, charge -3, SMILES NC1=NC=NC2=C1N=CN2[C@@H]1O[C@H](COP(=O)([O-])OP(=O)([O-])[O-])[C@@H](O)[C@H]1O
- phosphate (MNXM9; chebi:43474), HO4P, charge -2, SMILES [H]OP(=O)([O-])[O-]
- ATP (MNXM3; chebi:30616), C10H12N5O13P3, charge -4, SMILES NC1=NC=NC2=C1N=CN2[C@@H]1O[C@H](COP(=O)([O-])OP(=O)([O-])OP(=O)([O-])[O-])[C@@H](O)[C@H]1O
- H2O (WATER; mnx:WATER), H2O, charge 0, SMILES [H]O[H]
EC numbers: 3.6.3.44 (Transferred entry: 7.6.2.2)

The same reaction in each source database:
- ModelSEED rxn18708 (xenobiotic-transporting ATPase; 3.6.3.44-RXN.ce.metaexp.CPD-12294_CPD-12294; ATP phosphohydrolase (steroid-exporting); ATP phosphohydrolase (xenobiotic-exporting); MDR protein; P-glycoprotein; PDR protein; multidrug-resistance protein; pleiotropic-drug-resistance protein; steroid-transporting ATPase): H2O [inside] + ATP [inside] + Ceftriaxone [inside] = ADP [inside] + Phosphate [inside] + H+ [inside] + Ceftriaxone [outside]
